leucine degradation
GO-CAM causal activity model. Organism: Saccharomyces cerevisiae S288C.
Gene products: ADH1, ADH2, ADH3, ADH4, ADH5, ARO10, BAT1, BAT2, SFA1

Activities in causal order:
1. L-isoleucine:2-oxoglutarate transaminase activity, enabled by BAT1 [GO_REF:0000123]
   2-oxoglutarate(2-) + L-leucine zwitterion => 4-methyl-2-oxopentanoate + L-glutamate(1-) [GO_REF:0000123]
   occurs in: cytosol [GO_REF:0000123]
   part of: L-leucine catabolic process [GO_REF:0000123]
   provides input for step 3 (ARO10 phenylpyruvate decarboxylase activity) [GO_REF:0000123]

2. L-isoleucine:2-oxoglutarate transaminase activity, enabled by BAT2 [GO_REF:0000123]
   2-oxoglutarate(2-) + L-leucine zwitterion => 4-methyl-2-oxopentanoate + L-glutamate(1-) [GO_REF:0000123]
   occurs in: cytosol [GO_REF:0000123]
   part of: L-leucine catabolic process [GO_REF:0000123]
   provides input for step 3 (ARO10 phenylpyruvate decarboxylase activity) [GO_REF:0000123]

3. phenylpyruvate decarboxylase activity, enabled by ARO10 [GO_REF:0000123]
   4-methyl-2-oxopentanoate => carbon dioxide + 3-methylbutanal [GO_REF:0000123]
   occurs in: cytosol [GO_REF:0000123]
   part of: L-leucine catabolic process [GO_REF:0000123]
   provides input for step 9 (ADH1 alcohol dehydrogenase (NAD+) activity) [GO_REF:0000123]; step 8 (ADH2 alcohol dehydrogenase (NAD+) activity) [GO_REF:0000123]; step 7 (ADH3 alcohol dehydrogenase (NAD+) activity) [GO_REF:0000123]; step 6 (ADH4 alcohol dehydrogenase (NAD+) activity) [GO_REF:0000123]; step 5 (ADH5 alcohol dehydrogenase (NAD+) activity) [GO_REF:0000123]; step 4 (SFA1 alcohol dehydrogenase (NAD+) activity) [GO_REF:0000123]

4. alcohol dehydrogenase (NAD+) activity, enabled by SFA1 [GO_REF:0000123]
   3-methylbutanal + NADH(2-) => isoamylol + NAD(1-) [GO_REF:0000123]
   occurs in: cytosol [GO_REF:0000123]
   part of: L-leucine catabolic process [GO_REF:0000123]

5. alcohol dehydrogenase (NAD+) activity, enabled by ADH5 [GO_REF:0000123]
   3-methylbutanal + NADH(2-) => isoamylol + NAD(1-) [GO_REF:0000123]
   occurs in: cytosol [GO_REF:0000123]
   part of: L-leucine catabolic process [GO_REF:0000123]

6. alcohol dehydrogenase (NAD+) activity, enabled by ADH4 [GO_REF:0000123]
   3-methylbutanal + NADH(2-) => isoamylol + NAD(1-) [GO_REF:0000123]
   occurs in: cytosol [GO_REF:0000123]
   part of: L-leucine catabolic process [GO_REF:0000123]

7. alcohol dehydrogenase (NAD+) activity, enabled by ADH3 [GO_REF:0000123]
   3-methylbutanal + NADH(2-) => isoamylol + NAD(1-) [GO_REF:0000123]
   occurs in: cytosol [GO_REF:0000123]
   part of: L-leucine catabolic process [GO_REF:0000123]

8. alcohol dehydrogenase (NAD+) activity, enabled by ADH2 [GO_REF:0000123]
   3-methylbutanal + NADH(2-) => isoamylol + NAD(1-) [GO_REF:0000123]
   occurs in: cytosol [GO_REF:0000123]
   part of: L-leucine catabolic process [GO_REF:0000123]

9. alcohol dehydrogenase (NAD+) activity, enabled by ADH1 [GO_REF:0000123]
   3-methylbutanal + NADH(2-) => isoamylol + NAD(1-) [GO_REF:0000123]
   occurs in: cytosol [GO_REF:0000123]
   part of: L-leucine catabolic process [GO_REF:0000123]